MNXR193454: reaction in the MetaNetX namespace

Reaction: 4alpha-carboxy-5alpha-cholesta-7,24-dien-3beta-ol (MNXM10247) + 2 an oxidized b-type cytochrome (MNXM726594) + H2O (WATER) = 4alpha-formyl-5alpha-cholest-7,24-dien-3beta-ol (MNXM10254) + 2 a reduced b-type cytochrome (MNXM726611) + O2 (MNXM735438)
Not balanced or not checked.
Compounds:
- 4alpha-carboxy-5alpha-cholesta-7,24-dien-3beta-ol (MNXM10247; metacycM:CPD-12928), C28H43O3, charge -1, SMILES CC(C)=CCC[C@@H](C)[C@H]1CC[C@H]2C3=CC[C@H]4[C@H](C(=O)[O-])[C@@H](O)CC[C@]4(C)[C@H]3CC[C@]12C
- an oxidized b-type cytochrome (MNXM726594; metacycM:Cytochromes-B-Oxidized), C34H30FeN4O4*, charge -1, SMILES [*][Fe-]123N4C5=CC6=[N+]1C(=CC1=C(C=C)C(C)=C(C=C7C(C)=C(CCC(=O)[O-])C(=[N+]72)C=C4C(CCC(=O)[O-])=C5C)N13)C(C)=C6C=C
- H2O (WATER; mnx:WATER), H2O, charge 0, SMILES [H]O[H]
- 4alpha-formyl-5alpha-cholest-7,24-dien-3beta-ol (MNXM10254; metacycM:CPD-23714), C28H44O2, charge 0, SMILES CC(C)=CCC[C@@H](C)[C@H]1CC[C@H]2C3=CC[C@H]4[C@H](C=O)[C@@H](O)CC[C@]4(C)[C@H]3CC[C@]12C
- a reduced b-type cytochrome (MNXM726611; metacycM:Cytochromes-B-Reduced), C34H30FeN4O4*, charge -2, SMILES [*][Fe-2]123N4C5=CC6=[N+]1C(=CC1=C(C=C)C(C)=C(C=C7C(C)=C(CCC(=O)[O-])C(=[N+]72)C=C4C(CCC(=O)[O-])=C5C)N13)C(C)=C6C=C
- O2 (MNXM735438; chebi:15379), O2, charge 0, SMILES O=O

The same reaction in each source database:
- MetaCyc RXN-21835: 4alpha-formyl-5alpha-cholest-7,24-dien-3beta-ol + 2 a ferrocytochrome b5 + dioxygen + H+ => 4alpha-carboxy-5alpha-cholesta-7,24-dien-3beta-ol + 2 a ferricytochrome b5 + H2O
